Organism: Shewanella amazonensis (strain ATCC BAA-1098 / SB2B)

Sub-pathway: S-adenosyl-L-methionine from L-methionine
Step 1 of 1: S-adenosylmethionine synthase, gene metK (Sama_2760), UniProt A1S9A6, EC 2.5.1.6
  L-methionine + ATP + H2O = S-adenosyl-L-methionine + phosphate + diphosphate [RHEA:21080]
  Cofactors: Mg(2+), K(+)
  Location: Cytoplasm
  Function: Catalyzes the formation of S-adenosylmethionine (AdoMet) from methionine and ATP. The overall synthetic reaction is composed of two sequential steps, AdoMet formation and the subsequent tripolyphosphate hydrolysis which occurs prior to release of AdoMet from the enzyme.
  Evidence for the pathway: by sequence model

Pathway: S-adenosyl-L-methionine biosynthesis (amino-acid biosynthesis) in Shewanella amazonensis (strain ATCC BAA-1098 / SB2B).
